MNXR194231: reaction in the MetaNetX namespace

Reaction: holo-[ACP] (MNXM1091285) + 8 malonyl-CoA (MNXM1106093) = atrochrysone carboxyl-[ACP] (MNXM1135002) + 8 CO2 (MNXM13) + 8 CoA (MNXM727276) + 2 H2O (WATER)
Not balanced or not checked.

The same reaction in each source database:
- Rhea 64232: holo-[ACP] + 8 malonyl-CoA + 8 H(+) = (3R)-atrochrysone 2-carbonyl-[ACP] + 8 CO2 + 8 CoA + 2 H2O
